Nicotinate biosynthesis: steps and enzymes across species

Class: Cofactor biosynthesis. Curated in 6 organisms.

Sub-pathway: nicotinate from nicotinamide
Step 1 of 1:
- Nicotinamidase (EC 3.5.1.19), 3 proteins: nicotinamide + H2O = nicotinate + NH4(+)
- Nicotinamidase 1 (EC 3.5.1.19), 1 protein: nicotinamide + H2O = nicotinate + NH4(+)
- Nicotinamidase 2 (EC 3.5.1.19), 1 protein: nicotinamide + H2O = nicotinate + NH4(+)
- Nicotinamidase 3 (EC 3.5.1.19), 1 protein: nicotinamide + H2O = nicotinate + NH4(+)
- Nicotinamidase (EC 3.5.1.19, 3.5.1.-), 1 protein: nicotinamide + H2O = nicotinate + NH4(+); pyrazinamide + H2O = pyrazine-2-carboxylate + NH4(+)
- Nicotinamidase/pyrazinamidase (EC 3.5.1.19, 3.5.1.-), 1 protein: nicotinamide + H2O = nicotinate + NH4(+); pyrazinamide + H2O = pyrazine-2-carboxylate + NH4(+)
